# USF1 upstream stimulatory factor complex
Organism: Mus musculus
Complex Portal accession: CPX-3085
Also called: USF1 major late transcription factor complex
Assembly: Homodimer

Ubiquitous upstream stimulatory factor transcription factor that binds to a symmetrical DNA sequence (E-boxes) (5'-CACGTG-3') that is found in a variety of viral and cellular promoters.

Gene Ontology: RNA polymerase II regulatory region sequence-specific DNA binding (GO:0000977); regulation of transcription from RNA polymerase II promoter (GO:0006357); upstream stimulatory factor complex (GO:1990378); sequence-specific DNA binding RNA polymerase II transcription factor activity (GO:0000981)

Components:
1. Usf1 (Upstream stimulatory factor 1, UniProt Q61069), 2 copies

Evidence: biological system reconstruction evidence based on orthology evidence used in manual assertion (ECO:0005544)